2-hexyl-1-cyclopentanone thiosemicarbazone
organism not stated, Comparative Toxicogenomics Database, MeSH C526651

2-hexyl-1-cyclopentanone thiosemicarbazone results in decreased activity of protein:
- SCARB1 (PMID 17890024)
